Set: STARCH_DEGRADATION
Species: Arabidopsis thaliana
Database: PlantGSEA
Description: starch degradation
Collection: other

Genes (25):
- AMY1 (alpha-amylase-like protein)
- AMY2 (alpha-amylase-like 2)
- AMY3 (alpha-amylase-like 3)
- AT3G45940 (Glycosyl hydrolases family 31 protein)
- AT5G11720 (Glycosyl hydrolases family 31 protein)
- BAM1
- BAM2 (beta-amylase 2)
- BAM4 (beta-amylase 4)
- BAM5 (beta-amylase 5)
- BAM6 (beta-amylase 6)
- BAM7 (beta-amylase 7)
- BMY2 (beta-amylase 2)
- CT-BMY (chloroplast beta-amylase)
- DPE1 (disproportionating enzyme)
- DPE2 (disproportionating enzyme 2)
- DRT101 (phosphoglucosamine mutase-like protein)
- HGL1 (heteroglycan glucosidase 1)
- HXK1 (hexokinase 1)
- HXK2 (hexokinase 2)
- LDA (limit dextrinase)
- PGM
- PGM2 (Phosphoglucomutase/phosphomannomutase family protein)
- PGM3 (Phosphoglucomutase/phosphomannomutase family protein)
- PHS2 (alpha-glucan phosphorylase 2)
- XYL1 (alpha-xylosidase 1)
